EC 2.3.3.4: decylhomocitrate synthase (BRENDA)
Reaction: Dodecanoyl-CoA + H2O + 2-oxoglutarate = (3S,4S)-3-hydroxytetradecane-1,3,4-tricarboxylate + CoA
Class: Transferases > Acyltransferases > Acyl groups converted into alkyl groups on transfer
Synonyms: 2-decylhomocitrate synthase, 3-hydroxytetradecane-1,3,4-tricarboxylate 2-oxoglutarate-lyase (CoA-acylating), EC 4.1.3.29

Mahlen, A. Purification and properties of 2-decylhomocitrate synthase from Penicillium spiculisporum (1973), Eur. J. Biochem., 38, 32-39.
Organisms: Talaromyces trachyspermus
Natural substrates and products: dodecanoyl-CoA + H2O + 2-oxoglutarate -> (3S,4S)-3-hydroxytetradecane-1,3,4-tricarboxylate + CoA
Substrates and products: decanoyl-CoA + H2O + 2-oxoglutarate -> (3S,4S)-3-hydroxydodecane-1,3,4-tricarboxylate + CoA
Inhibitors (-): 5,5'-dithiobis(2-nitrobenzoic acid) (enzyme inactivation, lauroyl-CoA or palmitoyl-CoA protects); oxaloacetate (competitive to 2-oxoglutarate); palmitoyl-CoA (partially competitive with lauroyl-CoA)
Ki: 0.4-0.8 mM for oxaloacetate (competitive inhibitor)
KM: 0.001 mM for lauroyl-CoA; 0.75 mM for 2-oxoglutarate
Specific activity: 1.25 µmol/min/mg
Subunits: ? * 43000, SDS-PAGE
Molecular weight: 43000 Da (? * 43000, SDS-PAGE)
pH optimum: 8.3
pH range: 7.3-9 (75% of maximal activity at pH 7.5 and 9)